References for The Conotoxin K (CoTxJ) Family (TC 8.B.39)
=========================================================

Ye, M., K.K. Khoo, S. Xu, M. Zhou, N. Boonyalai, M.A. Perugini, X. Shao, C. Chi, C.A. Galea, C. Wang, and R.S. Norton. (2012). A helical conotoxin from Conus imperialis has a novel cysteine framework and defines a new superfamily. J. Biol. Chem. 287: 14973-14983.